PADI3: innate immunity interactions
Curated in InnateDB. Organism: Homo sapiens.

- PADI3 deiminates FLG (enzymatic reaction; PADI3 as enzyme, FLG as enzyme target). enzymatic study, PMID 21531719
- PADI3 deiminates FLG2 (enzymatic reaction; PADI3 as enzyme, FLG as enzyme target). enzymatic study, PMID 21531719